hsa-miR-571
Homo sapiens, miRTarBase

Content: experimentally tested microRNA to target interactions; genes are those of the organism named

Weak evidence from HITS-CLIP, PMID 19536157 (3):
HSD11B1L, MARCHF4, USP6NL

Weak evidence from HITS-CLIP, PMID 23313552 (7):
CEMIP2 ORAI2 PER2 PNPO PUM1 STEEP1 TMED2

Weak evidence from HITS-CLIP, PMID 23706177 (1):
CIITA

Weak evidence from HITS-CLIP, PMID 27418678 (3):
ADAMTS4, CLSPN, NKAIN1

Weak evidence from PAR-CLIP, PMID 20371350 (7):
CNTNAP2 AFG1L NUFIP2 MRPS18B NREP ZWINT GTF3C4

Weak evidence from PAR-CLIP, PMID 21572407 (8):
CREBBP, ESYT1, FICD, MDM2, SAMD12, SYDE2, YY1, ZNF460

Weak evidence from PAR-CLIP, PMID 22012620 (2):
KIAA0319L, FBXL7

Weak evidence from PAR-CLIP, PMID 22100165 (3):
- HES2 (hes family bHLH transcription factor 2)
- FAM9C (family with sequence similarity 9 member C)
- SNX1 (sorting nexin 1)

Weak evidence from PAR-CLIP, PMID 23446348 (3):
GLUL, H2AC13, RAD51

Weak evidence from PAR-CLIP, PMID 23592263 (17):
CCNF, CHTF8, HMGB1, HSPA6, LBX1, MEN1, MSC, NDUFB5, PIP4K2A, RABEPK, SLC36A1, SUZ12, TOR1B, TUBB2A, UBE2S, VPS28, ZNF652

Weak evidence from PAR-CLIP, PMID 24398324 (3):
CELSR3, NCOA3, UBE2D1

Weak evidence from PAR-CLIP, PMID 26701625 (14):
- COL18A1 (collagen type XVIII alpha 1 chain)
- EREG (epiregulin)
- FKBP8 (FKBP prolyl isomerase 8)
- RAB5B (RAB5B, member RAS oncogene family)
- MYO18A (myosin XVIIIA)
- NSUN4 (NOP2/Sun RNA methyltransferase 4)
- G6PD (glucose-6-phosphate dehydrogenase)
- SETD7 (SET domain containing 7, histone lysine methyltransferase)
- SECISBP2L (SECIS binding protein 2 like)
- GPR183 (G protein-coupled receptor 183)
- CLU (clusterin)
- SF1 (splicing factor 1)
- AMBRA1 (autophagy and beclin 1 regulator 1)
- MEF2D (myocyte enhancer factor 2D)

Weak evidence from PAR-CLIP, PMID 27292025 (4):
PMEPA1 FIBCD1 GLP2R STC2
